A drug

[Properties]
Formula: C17H16F6N2O. HCl
Exact mass: 414.0934
Mol weight: 414.77

[Efficacy]
Antimalarial

[Diseases]
Malaria

[Metabolism]
Enzyme: CYP3A

[Class]
Metabolizing enzyme substrate
DG01633  CYP3A/CYP3A4 substrate

The drug described above: Mefloquine hydrochloride (JP19/USP)
KEGG drug D00831
Also called: Lariam (TN)

[Classification]
Anatomical Therapeutic Chemical (ATC) classification > P ANTIPARASITIC PRODUCTS, INSECTICIDES AND REPELLENTS > P01 ANTIPROTOZOALS > P01B ANTIMALARIALS > P01BC Methanolquinolines > P01BC02 Mefloquine
USP drug classification > Antiparasitics > Antiprotozoals > Mefloquine
Therapeutic category of drugs in Japan > 6  Agents against pathologic organisms and parasites > 64  Parasitics (systemic) > 641  Antiprotozoans > 6419  Others
Drug groups > Metabolizing enzyme substrate > DG01633  CYP3A/CYP3A4 substrate > DG01020  Mefloquine
Antimicrobials > Antiparasitics > Antmalarials > Methanolquinoline
Drugs listed in the Japanese Pharmacopoeia > Chemicals
New drug approvals in Japan [br08318.html] > Drugs with new active ingredients
Drug metabolizing enzymes and transporters [br08309.html] > Drug metabolizing enzymes

[Comment]
Methanolquinoline
Therapeutic category: 6419
ATC code: P01BC02
Chemical structure group: DG01020
Product (DG01020): D00831<JP/US>

[Cross-references]
CAS: 51773-92-3
PubChem: 7847896
ChEBI: 6719
LigandBox: D00831
J-GLOBAL: J299.330I
